GCM1 (Homo sapiens): relations recorded in PhosphoSitePlus

GCM1 has its phosphorylation controlled by CAMK1 [PMID 20855292, 21791615, 26503785]; GSK3B [PMID 19416964, 20855292]; PRKACA [PMID 20855292, 21791615, 26503785].